MNXR167719: reaction in the MetaNetX namespace

Reaction: a 1,2-diacyl-sn-glycerol (MNXM1108364) + glycerol (MNXM89612) = 2 a 1-acyl-sn-glycerol (MNXM733606)
Not balanced or not checked.
Compounds:
- a 1,2-diacyl-sn-glycerol (MNXM1108364; chebi:17815), C5H6O5*2, charge 0, SMILES [*]C(=O)OC[C@H](CO)OC([*])=O
- glycerol (MNXM89612; chebi:17754), C3H8O3, charge 0, SMILES OCC(O)CO
- a 1-acyl-sn-glycerol (MNXM733606; chebi:64683), C4H7O4*, charge 0, SMILES [*]C(=O)OC[C@@H](O)CO

The same reaction in each source database:
- Rhea 39851: 2 a 1-acyl-sn-glycerol = glycerol + a 1,2-diacyl-sn-glycerol
